MNXR101309: reaction in the MetaNetX namespace

Reaction: UDP (MNXM1102128) + N(4)-{N-acetyl-beta-D-glucosaminyl-(1->2)-alpha-D-mannosyl-(1->3)-[N-acetyl-beta-D-glucosaminyl-(1->2)-alpha-D-mannosyl-(1->6)]-beta-D-mannosyl-(1->4)-N-acetyl-beta-D-glucosaminyl-(1->4)-[alpha-L-fucosyl-(1->6)]-N-acetyl-beta-D-glucosaminyl}-L-asparagine (MNXM1103564) = UDP-N-acetyl-alpha-D-glucosamine (MNXM1104529) + Fnm2masn (MNXM163811)
Not balanced or not checked.

The same reaction in each source database:
- BiGG M16NT1g: H+ + N4-{N-Acetyl-beta-D-glucosaminyl-(1,2)-alpha-D-mannosyl-(1,3)-[N-acetyl-beta-D-glucosaminyl-(1,2)-alpha-D-mannosyl-(1,6)]-beta-D-mannosyl-(1,4)-N-acetyl-beta-D-glucosaminyl-(1,4)-[alpha-L-fucosyl-(1,6)]-N-acetyl-beta-D-glucosaminyl}asparagine + UDP C9H11N2O12P2 = UDP-N-acetyl-D-glucosamine + Fnm2masn[g]
